Target: L3MBTL3
Organism: Homo sapiens
Identifier: Q96JM7
Protein name: Lethal(3)malignant brain tumor-like protein 3

Regulation collected from pathway and interaction resources:
FOXP3 (Forkhead box protein P3) regulates transcription of L3MBTL3 [HTRIdb; PMID 20554955]
Binding partners, no direction known: BANP [HINT, IntAct; PMID 26871637, 25416956, 31515488]; BYSL [HuRI, InnateDB; PMID 25416956]; HSF2BP [HINT, HuRI; PMID 33961781]; L3MBTL3 [HINT, HuRI, IntAct; PMID 23292653, 21516116, 25416956, 31515488]

Intercellular roles and location: intracellular, receptor